Caption: T-REX electrophile toolbox enables assessment of downstream signaling strength triggered by target-specific delivery of specific bioactive LDEs (1–10) to specific proteins in cells (e.g., Keap1) at a precise time. Inset: The simplified model for Nrf2–ARE pathway. The downstream phenotypic responses—Nrf2 stabilization and ARE upregulation—are observed from whole-cell LDE flooding. Electrophilic modifications of various upstream redox-sensitive targets, including Keap1, PTEN, Akt, GSK3, PKC, etc., have been implicated to play roles in modulating Nrf2–ARE signaling. Using T-REX, this study directly probes the Nrf2–ARE signaling strength selectively elicited by LDE-signal-specific and Keap1-protein-specific electrophilic modifications in an otherwise unmodified proteome.
Paper: A Generalizable Platform for Interrogating Target- and Signal-Specific Consequences of Electrophilic Modifications in Redox-Dependent Cell Signaling. Hong-Yu Lin, et al. J Am Chem Soc. ;137(19):6232-6244. PMC4528680, Figure 2
Pathway figure: T-REX electrophile toolbox enables assessment of downstream signaling strength triggered by target-specific delivery of specific bioactive LDEs (1–10) to specific proteins in cells (e.g., Keap1) at a precise time
